RHEA:46000: adenosine tuberculosinyltransferase

Enzyme classification: EC 2.5.1.153, adenosine tuberculosinyltransferase
Equation: tuberculosinyl diphosphate + adenosine + H(+) = 1-tuberculosinyladenosine + diphosphate
Left side:
- tuberculosinyl diphosphate [tuberculosinyl diphosphate(3−)]: CHEBI:58822; formula C20H33O7P2, charge -3; SMILES C/C(=C\COP(=O)([O-])OP(=O)([O-])[O-])CC[C@@]1(C)[C@@H]2CCCC(C)(C)C2=CC[C@@H]1C
- adenosine: CHEBI:16335; formula C10H13N5O4, charge 0; SMILES Nc1ncnc2c1ncn2[C@@H]1O[C@H](CO)[C@@H](O)[C@H]1O
- H(+) [hydron]: CHEBI:15378; formula H, charge 1; SMILES [H+]
Right side:
- 1-tuberculosinyladenosine [1-tuberculosinyladenosine(1+)]: CHEBI:85603; formula C30H46N5O4, charge 1; SMILES C/C(=C\C[n+]1cnc2c(ncn2[C@@H]2O[C@H](CO)[C@@H](O)[C@H]2O)c1N)CC[C@@]1(C)[C@@H]2CCCC(C)(C)C2=CC[C@@H]1C
- diphosphate [diphosphate(3−)]: CHEBI:33019; formula HO7P2, charge -3; SMILES O=P([O-])([O-])OP(=O)([O-])O
Reaction SMILES (left to right): [H][C@@]12CCCC(C)(C)C1=CC[C@H](C)[C@@]2(C)CC/C(C)=C/COP(=O)([O-])OP(=O)([O-])[O-].NC1=C2N=CN([C@@H]3O[C@H](CO)[C@@H](O)[C@H]3O)C2=NC=N1.[H+]>>[H][C@@]12CCCC(C)(C)C1=CC[C@H](C)[C@@]2(C)CC/C(C)=C/C[N+]1=CN=C2C(=C1N)N=CN2[C@@H]1O[C@H](CO)[C@@H](O)[C@H]1O.O=P([O-])([O-])OP(=O)([O-])O
Status: approved, chemically balanced.
Cross-references: MetaCyc RXN-21420

Enzymes curated in Swiss-Prot (2 proteins, 2 organisms):
- Mycobacterium tuberculosis (strain ATCC 25618 / H37Rv): Rv3378c, Tuberculosinyl adenosine transferase (P9WJ61; experimental; PMID:24516143)
- Mycobacterium tuberculosis (strain CDC 1551 / Oshkosh): MT3488, Tuberculosinyl adenosine transferase (P9WJ60; by similarity)

Literature: PMID:24516143
